EC 2.3.3.13: 2-isopropylmalate synthase

Other names: 3-carboxy-3-hydroxy-4-methylpentanoate 3-methyl-2-oxobutanoate-lyase (CoA-acetylating); alpha-IPM synthetase; alpha-isopropylmalate synthase; alpha-isopropylmalate synthetase; alpha-isopropylmalic synthetase; isopropylmalate synthase; isopropylmalate synthetase
Class: Transferases (EC 2.-.-.-) > Acyltransferases (EC 2.3.-.-) > Acyl groups converted into alkyl groups on transfer (EC 2.3.3.-)
Reaction catalysed:
- 3-methyl-2-oxobutanoate + acetyl-CoA + H2O = (2S)-2-isopropylmalate + CoA + H(+)
Rhea reactions: 3-methyl-2-oxobutanoate + acetyl-CoA + H2O = (2S)-2-isopropylmalate + CoA + H(+) (RHEA:21524)
Comments:
- Formerly EC 4.1.3.12.
Cofactors recorded on its proteins: Mn(2+) (329), Mg(2+) (68), a divalent metal cation (16)
Pathways recorded on its proteins:
- Amino-acid biosynthesis; L-leucine biosynthesis; L-leucine from 3-methyl-2-oxobutanoate (414)
- Mycotoxin biosynthesis (2)
- Antifungal biosynthesis (1)

Swiss-Prot proteins (418 in 410 organisms):
- Acetivibrio thermocellus (strain ATCC 27405 / DSM 1237 / JCM 9322 / NBRC 103400 / NCIMB 10682 / NRRL B-4536 / VPI 7372) (Clostridium thermocellum): leuA (A3DF94)
- Acetoanaerobium sticklandii (strain ATCC 12662 / DSM 519 / JCM 1433 / CCUG 9281 / NCIMB 10654 / HF) (Clostridium sticklandii): leuA (E3PVH7)
- Acidimicrobium ferrooxidans (strain DSM 10331 / JCM 15462 / NBRC 103882 / ICP): leuA (C7M0E4)
- Acidovorax ebreus (strain TPSY) (Diaphorobacter sp. (strain TPSY)): leuA (B9MA32)
- Acidovorax sp. (strain JS42): leuA (A1W6T7)
- Aeromonas hydrophila subsp. hydrophila (strain ATCC 7966 / DSM 30187 / BCRC 13018 / CCUG 14551 / JCM 1027 / KCTC 2358 / NCIMB 9240 / NCTC 8049): leuA (A0KGM9)
- Aeromonas salmonicida (strain A449): leuA (A4SR62)
- Afipia carboxidovorans (strain ATCC 49405 / DSM 1227 / KCTC 32145 / OM5) (Oligotropha carboxidovorans): leuA (B6JB87)
- Agrobacterium fabrum (strain C58 / ATCC 33970) (Agrobacterium tumefaciens (strain C58)): leuA (Q8UD63)
- Albidiferax ferrireducens (strain ATCC BAA-621 / DSM 15236 / T118) (Rhodoferax ferrireducens): leuA (Q21VZ1)
- Alcanivorax borkumensis (strain ATCC 700651 / DSM 11573 / NCIMB 13689 / SK2): leuA (Q0VLR3)
- Aliarcobacter butzleri (strain RM4018) (Arcobacter butzleri): leuA (A8ES07)
- Aliivibrio fischeri (strain ATCC 700601 / ES114) (Vibrio fischeri): leuA (Q5E856)
- Aliivibrio fischeri (strain MJ11) (Vibrio fischeri): leuA (B5FGH4)
- Aliivibrio salmonicida (strain LFI1238) (Vibrio salmonicida (strain LFI1238)): leuA (B6ELK0)
- Alternaria alternata (Alternaria rot fungus) (Torula alternata): AMT7 (C9K7B8)
- Anoxybacillus flavithermus (strain DSM 21510 / WK1): leuA (B7GH19)
- Aquifex aeolicus (strain VF5): leuA (O67862)
- Arabidopsis thaliana (Mouse-ear cress): IPMS1 (Q9LPR4), IPMS2 (Q9C550)
- Archaeoglobus fulgidus (strain ATCC 49558 / DSM 4304 / JCM 9628 / NBRC 100126 / VC-16): leuA (O30020)
- Aromatoleum aromaticum (strain DSM 19018 / LMG 30748 / EbN1) (Azoarcus sp. (strain EbN1)): leuA (Q5NXN2)
- Arthrobacter sp. (strain FB24): leuA (A0JX36)
- Aspergillus pachycristata (strain ATCC 58397 / KCTC 6058 / NRRL 11440 / A42355) (Aspergillus nidulans var. roseus): htyA (K0E4E5)
- Azoarcus olearius: leuA (A1KBD3)
- Azotobacter vinelandii (strain DJ / ATCC BAA-1303): leuA (C1DE40)
- Bacillus anthracis: leuA (Q81T68)
- Bacillus anthracis (strain A0248): leuA (C3P4Z6)
- Bacillus anthracis (strain CDC 684 / NRRL 3495): leuA (C3L9Q7)
- Bacillus cereus (strain 03BB102): leuA (C1EMA9)
- Bacillus cereus (strain AH820): leuA (B7JFY5)
- Bacillus cereus (strain ATCC 10987 / NRS 248): leuA (Q73BA0)
- Bacillus cereus (strain Q1): leuA (B9IUZ0)
- Bacillus cereus (strain ZK / E33L): leuA (Q63DX8)
- Bacillus cytotoxicus (strain DSM 22905 / CIP 110041 / 391-98 / NVH 391-98): leuA (A7GMU1)
- Bacillus licheniformis (strain ATCC 14580 / DSM 13 / JCM 2505 / CCUG 7422 / NBRC 12200 / NCIMB 9375 / NCTC 10341 / NRRL NRS-1264 / Gibson 46): leuA (Q65GI8)
- Bacillus mycoides (strain KBAB4) (Bacillus weihenstephanensis): leuA (A9VLG7)
- Bacillus pumilus (strain SAFR-032): leuA (A8FAK7), leuA (A8FFW5)
- Bacillus subtilis (strain 168): leuA (P94565)
- Bacillus thuringiensis (strain Al Hakam): leuA (A0RBL2)
- Bacillus thuringiensis subsp. konkukian (strain 97-27): leuA (Q6HLF3)
- Bacillus velezensis (strain DSM 23117 / BGSC 10A6 / LMG 26770 / FZB42) (Bacillus amyloliquefaciens subsp. plantarum): leuA (A7Z7B8)
- Bifidobacterium longum subsp. infantis (strain ATCC 15697 / DSM 20088 / JCM 1222 / NCTC 11817 / S12): leuA (B7GT76)
- Blochmanniella floridana: leuA (Q7VQJ6)
- Blochmanniella pennsylvanica (strain BPEN): leuA (Q493R0)
- Bordetella petrii (strain ATCC BAA-461 / DSM 12804 / CCUG 43448 / CIP 107267 / Se-1111R): leuA (A9HW07)
- Bradyrhizobium diazoefficiens (strain JCM 10833 / BCRC 13528 / IAM 13628 / NBRC 14792 / USDA 110): leuA (Q89GB0)
- Bradyrhizobium sp. (strain BTAi1 / ATCC BAA-1182): leuA (A5EP79)
- Bradyrhizobium sp. (strain ORS 278): leuA (A4YZ76)
- Brevibacillus brevis (strain 47 / JCM 6285 / NBRC 100599): leuA (C0Z9C8)
- Brucella melitensis biotype 1 (strain ATCC 23456 / CCUG 17765 / NCTC 10094 / 16M): leuA (Q8YIJ3)
- Brucella suis biovar 1 (strain 1330): leuA (Q8FZC4)
- Buchnera aphidicola subsp. Acyrthosiphon pisum (strain APS) (Acyrthosiphon pisum symbiotic bacterium): leuA (Q9ZEY8)
- Buchnera aphidicola subsp. Baizongia pistaciae (strain Bp): leuA (Q89A49)
- Buchnera aphidicola subsp. Cinara cedri (strain Cc): leuA (Q5WQ01)
- Buchnera aphidicola subsp. Diuraphis noxia: leuA (O85070)
- Buchnera aphidicola subsp. Macrosiphoniella ludovicianae: leuA (Q9EVG4)
- Buchnera aphidicola subsp. Pemphigus spyrothecae: leuA (P58898)
- Buchnera aphidicola subsp. Rhopalosiphum padi: leuA (P48571)
- Buchnera aphidicola subsp. Schizaphis graminum (strain Sg): leuA (O85063)
- Buchnera aphidicola subsp. Thelaxes suberi: leuA (O31287)
- Buchnera aphidicola subsp. Uroleucon ambrosiae: leuA (Q9EVH0)
- Buchnera aphidicola subsp. Uroleucon erigeronensis: leuA (Q9EVH6)
- Buchnera aphidicola subsp. Uroleucon rurale: leuA (Q9EVE3)
- Buchnera aphidicola subsp. Uroleucon sonchi: leuA (Q9EVI8)
- Burkholderia ambifaria (strain ATCC BAA-244 / DSM 16087 / CCUG 44356 / LMG 19182 / AMMD) (Burkholderia cepacia (strain AMMD)): leuA (Q0BDB9)
- Burkholderia ambifaria (strain MC40-6): leuA (B1YTR7)
- Burkholderia cenocepacia (strain ATCC BAA-245 / DSM 16553 / LMG 16656 / NCTC 13227 / J2315 / CF5610) (Burkholderia cepacia (strain J2315)): leuA (B4E5N2)
- Burkholderia cenocepacia (strain HI2424): leuA (A0K933)
- Burkholderia lata (strain ATCC 17760 / DSM 23089 / LMG 22485 / NCIMB 9086 / R18194 / 383): leuA (Q39ED5)
- Burkholderia multivorans (strain ATCC 17616 / 249): leuA (A9AJN4)
- Burkholderia orbicola (strain AU 1054): leuA (Q1BV03)
- Burkholderia orbicola (strain MC0-3): leuA (B1JVQ1)
- Burkholderia pseudomallei (strain 1106a): leuA (A3NT94)
- Burkholderia pseudomallei (strain 1710b): leuA (Q3JUB9)
- Burkholderia pseudomallei (strain 668): leuA (A3N7K7)
- Burkholderia pseudomallei (strain K96243): leuA (Q63VP3)
- Burkholderia vietnamiensis (strain G4 / LMG 22486) (Burkholderia cepacia (strain R1808)): leuA (A4JGE0)
- Caldanaerobacter subterraneus subsp. tengcongensis (strain DSM 15242 / JCM 11007 / NBRC 100824 / MB4) (Thermoanaerobacter tengcongensis): leuA1 (Q8RDK3), leuA2 (Q8RCF9)
- Campylobacter concisus (strain 13826): leuA (A7ZES2)
- Campylobacter fetus subsp. fetus (strain 82-40): leuA (A0RQK7)
- Campylobacter hominis (strain ATCC BAA-381 / DSM 21671 / CCUG 45161 / LMG 19568 / NCTC 13146 / CH001A): leuA (A7I0N8)
- Campylobacter jejuni (strain RM1221): leuA (Q5HS76)
- Campylobacter jejuni subsp. doylei (strain ATCC BAA-1458 / RM4099 / 269.97): leuA (A7H667)
- Campylobacter jejuni subsp. jejuni serotype O:2 (strain ATCC 700819 / NCTC 11168): leuA (Q9PLV9)
- Campylobacter jejuni subsp. jejuni serotype O:23/36 (strain 81-176): leuA (A1W1X2)
- Campylobacter jejuni subsp. jejuni serotype O:6 (strain 81116 / NCTC 11828): leuA (A8FP35)
- Carboxydothermus hydrogenoformans (strain ATCC BAA-161 / DSM 6008 / Z-2901): leuA (Q3AEQ5)
- Catenulispora acidiphila (strain DSM 44928 / JCM 14897 / NBRC 102108 / NRRL B-24433 / ID139908): leuA (C7QJN7)
- Caulobacter sp. (strain K31): leuA (B0T0G9)
- Caulobacter vibrioides (strain ATCC 19089 / CIP 103742 / CB 15) (Caulobacter crescentus): leuA (Q9A823)
- Caulobacter vibrioides (strain NA1000 / CB15N) (Caulobacter crescentus): leuA (B8H607)
- Chromobacterium violaceum (strain ATCC 12472 / DSM 30191 / JCM 1249 / CCUG 213 / NBRC 12614 / NCIMB 9131 / NCTC 9757 / MK): leuA (Q7P0H2)
- Citrobacter koseri (strain ATCC BAA-895 / CDC 4225-83 / SGSC4696): leuA (A8ALM5)
- Clavibacter michiganensis subsp. michiganensis (strain NCPPB 382): leuA (A5CRB9)
- Clavibacter sepedonicus (Clavibacter michiganensis subsp. sepedonicus): leuA (B0RCQ8)
- Clostridium acetobutylicum (strain ATCC 824 / DSM 792 / JCM 1419 / IAM 19013 / LMG 5710 / NBRC 13948 / NRRL B-527 / VKM B-1787 / 2291 / W): leuA (Q97MC5)
- Clostridium kluyveri (strain ATCC 8527 / DSM 555 / NBRC 12016 / NCIMB 10680 / K1): leuA (A5MZ76)
- Clostridium kluyveri (strain NBRC 12016): leuA (B9E371)
- Corynebacterium efficiens (strain DSM 44549 / YS-314 / AJ 12310 / JCM 11189 / NBRC 100395): leuA (Q8FU05)
- Corynebacterium glutamicum (strain ATCC 13032 / DSM 20300 / JCM 1318 / BCRC 11384 / CCUG 27702 / LMG 3730 / NBRC 12168 / NCIMB 10025 / NRRL B-2784 / 534): leuA (P42455)
- Corynebacterium glutamicum (strain R): leuA (A4QAP0)
- Crocosphaera subtropica (strain ATCC 51142 / BH68) (Cyanothece sp. (strain ATCC 51142)): leuA (B1WQQ4)
- Cronobacter sakazakii (strain ATCC BAA-894) (Enterobacter sakazakii): leuA (A7MIC5)
- Cupriavidus metallidurans (strain ATCC 43123 / DSM 2839 / NBRC 102507 / CH34) (Ralstonia metallidurans): leuA (Q1LPX2)
- Cupriavidus necator (strain ATCC 17699 / DSM 428 / KCTC 22496 / NCIMB 10442 / H16 / Stanier 337) (Ralstonia eutropha): leuA (Q0KCT8)
- Cupriavidus pinatubonensis (strain JMP 134 / LMG 1197) (Cupriavidus necator (strain JMP 134)): leuA (Q473V1)
- Cupriavidus taiwanensis (strain DSM 17343 / BCRC 17206 / CCUG 44338 / CIP 107171 / LMG 19424 / R1) (Ralstonia taiwanensis (strain LMG 19424)): leuA (B2AHM5)
- Cycas revoluta (Sago palm): P85362
- Dechloromonas aromatica (strain RCB): leuA (Q47BI0)
- Deinococcus radiodurans (strain ATCC 13939 / DSM 20539 / JCM 16871 / CCUG 27074 / LMG 4051 / NBRC 15346 / NCIMB 9279 / VKM B-1422 / R1): leuA (Q9RUA9)
- Desulfitobacterium hafniense (strain Y51): leuA (Q24PE3)
- Desulforamulus reducens (strain ATCC BAA-1160 / DSM 100696 / MI-1) (Desulfotomaculum reducens): leuA (A4J181)
- Desulforudis audaxviator (strain MP104C): leuA (B1I1Y1)
- Dictyoglomus thermophilum (strain ATCC 35947 / DSM 3960 / H-6-12): leuA (B5YEF4)
- Dictyoglomus turgidum (strain DSM 6724 / Z-1310): leuA (B8E2W9)
- Ectopseudomonas mendocina (strain ymp) (Pseudomonas mendocina): leuA (A4XY24)
- Edwardsiella ictaluri (strain 93-146): leuA (C5B7R4)
- Endomicrobium trichonymphae: leuA (B1H0A7)
- Enterobacter sp. (strain 638): leuA (A4W6H9)
- Erwinia tasmaniensis (strain DSM 17950 / CFBP 7177 / CIP 109463 / NCPPB 4357 / Et1/99): leuA (B2VDA7)
- Escherichia coli (strain 55989 / EAEC): leuA (B7LFU5)
- Escherichia coli (strain ATCC 8739 / DSM 1576 / NBRC 3972 / NCIMB 8545 / WDCM 00012 / Crooks): leuA (B1IRA4)
- Escherichia coli (strain K12 / MC4100 / BW2952): leuA (C4ZPZ7)
- Escherichia coli (strain K12): leuA (P09151)
- Escherichia coli (strain SE11): leuA (B6HZ24)
- Escherichia coli (strain SMS-3-5 / SECEC): leuA (B1LG11)
- Escherichia coli (strain UTI89 / UPEC): leuA (Q1RGC3)
- Escherichia coli O127:H6 (strain E2348/69 / EPEC): leuA (B7UIC4)
- Escherichia coli O139:H28 (strain E24377A / ETEC): leuA (A7ZHG6)
- Escherichia coli O157:H7: leuA (Q8X9Z8)
- Escherichia coli O157:H7 (strain EC4115 / EHEC): leuA (B5YZB0)
- Escherichia coli O17:K52:H18 (strain UMN026 / ExPEC): leuA (B7N7U9)
- Escherichia coli O1:K1 / APEC: leuA (A1A7C2)
- Escherichia coli O45:K1 (strain S88 / ExPEC): leuA (B7MAJ9)
- Escherichia coli O6:H1 (strain CFT073 / ATCC 700928 / UPEC): leuA (Q8FL75)
- Escherichia coli O6:K15:H31 (strain 536 / UPEC): leuA (Q0TLR5)
- Escherichia coli O7:K1 (strain IAI39 / ExPEC): leuA (B7NHI2)
- Escherichia coli O8 (strain IAI1): leuA (B7M119)
- Escherichia coli O81 (strain ED1a): leuA (B7MNT2)
- Escherichia coli O9:H4 (strain HS): leuA (A7ZW25)
- Escherichia fergusonii (strain ATCC 35469 / DSM 13698 / CCUG 18766 / IAM 14443 / JCM 21226 / LMG 7866 / NBRC 102419 / NCTC 12128 / CDC 0568-73): leuA (B7LWE2)
- Geobacillus kaustophilus (strain HTA426): leuA (Q5KWJ3)
- Geobacillus sp. (strain WCH70): leuA (C5D5M0)
- Geobacillus sp. (strain Y412MC10): leuA (D3EBC1)
- Geobacillus stearothermophilus (Bacillus stearothermophilus): leuA (Q8RL85)
- Geobacillus thermodenitrificans (strain NG80-2): leuA (A4IRH8)
- Glarea lozoyensis (strain ATCC 20868 / MF5171): gloH (S3D9F8)
- Gloeobacter violaceus (strain ATCC 29082 / PCC 7421): leuA (Q7NI93)
- Gloeothece citriformis (strain PCC 7424) (Cyanothece sp. (strain PCC 7424)): leuA (B7KJX8)
- Glycine max (Soybean) (Glycine hispida): GMN56 (Q39891)
- Haemophilus influenzae (strain 86-028NP): leuA (Q4QLS4)
- Haemophilus influenzae (strain ATCC 51907 / DSM 11121 / KW20 / Rd): leuA (P43861)
- Haemophilus influenzae (strain PittEE): leuA (A5UD85)
- Halalkalibacterium halodurans (strain ATCC BAA-125 / DSM 18197 / FERM 7344 / JCM 9153 / C-125) (Bacillus halodurans): leuA (Q9K8E8)
- Halothermothrix orenii (strain H 168 / OCM 544 / DSM 9562): leuA (B8CX21)
- Helicobacter hepaticus (strain ATCC 51449 / 3B1): leuA (Q7VH30)
- Heliobacterium modesticaldum (strain ATCC 51547 / Ice1): leuA (B0TCR1)
- Herbaspirillum seropedicae (strain SmR1): leuA (D8J0Q1)
- Histophilus somni (strain 129Pt) (Haemophilus somnus): leuA (Q0I2G1)
- Histophilus somni (strain 2336) (Haemophilus somnus): leuA (B0USF6)
- Hydrogenovibrio crunogenus (strain DSM 25203 / XCL-2) (Thiomicrospira crunogena): leuA (Q31EF5), leuA (Q31I16)
- Ignicoccus hospitalis (strain KIN4/I / DSM 18386 / JCM 14125): leuA (A8AB61)
- Kineococcus radiotolerans (strain ATCC BAA-149 / DSM 14245 / SRS30216): leuA (A6WDF2)
- Klebsiella pneumoniae subsp. pneumoniae (strain ATCC 700721 / MGH 78578): leuA (A6T4L9)
- Klebsiella variicola (strain 342) (Klebsiella pneumoniae): leuA (B5Y1W2)
- Kocuria rhizophila (strain ATCC 9341 / DSM 348 / NBRC 103217 / DC2201): leuA (B2GHT7)
- Lactococcus lactis subsp. cremoris (strain SK11): leuA (Q02YX5)
- Lactococcus lactis subsp. lactis (strain IL1403) (Streptococcus lactis): leuA (Q02141)
- Leifsonia xyli subsp. xyli (strain CTCB07): leuA (Q6AED3)
- Leptospira interrogans serogroup Icterohaemorrhagiae serovar Lai (strain 56601): leuA1 (Q8F445), leuA2 (Q8F8T4)
- Leptospira interrogans serogroup Icterohaemorrhagiae serovar copenhageni (strain Fiocruz L1-130): leuA (Q72RL9)
- Leptothrix cholodnii (strain ATCC 51168 / LMG 8142 / SP-6) (Leptothrix discophora (strain SP-6)): leuA (B1XYA8)
- Listeria innocua serovar 6a (strain ATCC BAA-680 / CLIP 11262): leuA (Q92A28)
- Listeria monocytogenes serotype 4a (strain HCC23): leuA (B8DBU4)
- Listeria monocytogenes serotype 4b (strain CLIP80459): leuA (C1KWT1)
- Listeria monocytogenes serotype 4b (strain F2365): leuA (Q71Y35)
- Listeria monocytogenes serovar 1/2a (strain ATCC BAA-679 / EGD-e): leuA (Q8Y5R9)
- Listeria welshimeri serovar 6b (strain ATCC 35897 / DSM 20650 / CCUG 15529 / CIP 8149 / NCTC 11857 / SLCC 5334 / V8): leuA (A0AK92)
- Lysinibacillus sphaericus (strain C3-41): leuA (B1HR98)
- Magnetococcus marinus (strain ATCC BAA-1437 / JCM 17883 / MC-1): leuA (A0LBW3)
- Marinomonas sp. (strain MWYL1): leuA (A6VSA9)
- Mesorhizobium japonicum (strain LMG 29417 / CECT 9101 / MAFF 303099) (Mesorhizobium loti (strain MAFF 303099)): leuA (Q98HN3)
- Methanocaldococcus jannaschii (strain ATCC 43067 / DSM 2661 / JAL-1 / JCM 10045 / NBRC 100440) (Methanococcus jannaschii): leuA (Q58595)
- Methanopyrus kandleri (strain AV19 / DSM 6324 / JCM 9639 / NBRC 100938): leuA (Q8TYB1)
- Methanosarcina acetivorans (strain ATCC 35395 / DSM 2834 / JCM 12185 / C2A): leuA (Q8THA5)
- Methanosarcina mazei (strain ATCC BAA-159 / DSM 3647 / Goe1 / Go1 / JCM 11833 / OCM 88) (Methanosarcina frisia): leuA (P58968)
- Methanothermobacter thermautotrophicus (strain ATCC 29096 / DSM 1053 / JCM 10044 / NBRC 100330 / Delta H) (Methanobacterium thermoautotrophicum): leuA (O27525)
- Methylacidiphilum infernorum (isolate V4) (Methylokorus infernorum (strain V4)): leuA (B3DX88)
- Methylibium petroleiphilum (strain ATCC BAA-1232 / LMG 22953 / PM1): leuA (A2SHL8)
- Methylobacterium nodulans (strain LMG 21967 / CNCM I-2342 / ORS 2060): leuA (B8IHS8)
- Methylococcus capsulatus (strain ATCC 33009 / NCIMB 11132 / Bath): leuA (Q605K7)
- Methylorubrum populi (strain ATCC BAA-705 / NCIMB 13946 / BJ001) (Methylobacterium populi): leuA (B1ZDN3)
- Microcystis aeruginosa: leuA (P94907)
- Microcystis aeruginosa (strain NIES-843 / IAM M-2473): leuA (B0JGK2)
- Mycobacterium bovis (strain ATCC BAA-935 / AF2122/97): leuA (Q7TVV6)
- Mycobacterium leprae (strain TN): leuA (Q9CB76)
- Mycobacterium tuberculosis (strain ATCC 25618 / H37Rv): leuA (P9WQB3)
- Mycobacterium tuberculosis (strain CDC 1551 / Oshkosh): leuA (P9WQB2)
- Mycobacterium ulcerans (strain Agy99): leuA (A0PVE6)
- Neisseria gonorrhoeae (strain ATCC 700825 / FA 1090): leuA (Q5F8D4)
- Neisseria meningitidis serogroup A / serotype 4A (strain DSM 15465 / Z2491): leuA (Q9JUK6)
- Neisseria meningitidis serogroup B (strain ATCC BAA-335 / MC58): leuA (Q9JZG1)
- Neisseria meningitidis serogroup C / serotype 2a (strain ATCC 700532 / DSM 15464 / FAM18): leuA (A1KTV6)
- Nitratidesulfovibrio vulgaris (strain DSM 19637 / Miyazaki F) (Desulfovibrio vulgaris): leuA (B8DM91)
- Nitratiruptor sp. (strain SB155-2): leuA (A6Q4V5)
- Nitrobacter hamburgensis (strain DSM 10229 / NCIMB 13809 / X14): leuA (Q1QJV3)
- Nitrobacter winogradskyi (strain ATCC 25391 / DSM 10237 / CIP 104748 / NCIMB 11846 / Nb-255): leuA (Q3SQ49)
- Nitrosococcus oceani (strain ATCC 19707 / BCRC 17464 / JCM 30415 / NCIMB 11848 / C-107): leuA (Q3J877)
- Nitrosomonas europaea (strain ATCC 19718 / CIP 103999 / KCTC 2705 / NBRC 14298): leuA (Q820M0)
- Nitrosomonas eutropha (strain DSM 101675 / C91 / Nm57): leuA (Q0AGN5)
- Nitrosospira multiformis (strain ATCC 25196 / NCIMB 11849 / C 71): leuA (Q2YBW0)
- Nocardia farcinica (strain IFM 10152): leuA (Q5YVA5)
- Nostoc sp. (strain PCC 7120 / SAG 25.82 / UTEX 2576): leuA (P48575)
- Oceanobacillus iheyensis (strain DSM 14371 / CIP 107618 / JCM 11309 / KCTC 3954 / HTE831): leuA (Q8EN67)
- Olsenella uli (strain ATCC 49627 / DSM 7084 / CCUG 31166 / CIP 109912 / JCM 12494 / LMG 11480 / NCIMB 702895 / VPI D76D-27C) (Lactobacillus uli): leuA (E1QWZ1)
- Paenarthrobacter aurescens (strain TC1): leuA (A1R6V4)
- Parabacteroides distasonis (strain ATCC 8503 / DSM 20701 / CIP 104284 / JCM 5825 / NCTC 11152): leuA (A6LDN1)
- Paraburkholderia phymatum (strain DSM 17167 / CIP 108236 / LMG 21445 / STM815) (Burkholderia phymatum): leuA (B2JDN6)
- Paraburkholderia phytofirmans (strain DSM 17436 / LMG 22146 / PsJN) (Burkholderia phytofirmans): leuA (B2SXZ9)
- Paraburkholderia xenovorans (strain LB400): leuA (Q13WM0)
- Paracidovorax citrulli (strain AAC00-1) (Acidovorax citrulli): leuA (A1TRT4)
- Parafrankia sp. (strain EAN1pec): leuA (A8L551)
- Parasynechococcus marenigrum (strain WH8102): leuA (Q7U892)
- Parvibaculum lavamentivorans (strain DS-1 / DSM 13023 / NCIMB 13966): leuA (A7HP03)
- Pasteurella multocida (strain Pm70): leuA (Q9CJN5)
- Pectobacterium atrosepticum (strain SCRI 1043 / ATCC BAA-672) (Erwinia carotovora subsp. atroseptica): leuA (Q6D0G8)
- Pectobacterium carotovorum subsp. carotovorum (strain PC1): leuA (C6DEV8)
- Pelotomaculum thermopropionicum (strain DSM 13744 / JCM 10971 / SI): leuA (A5D4W0)
- Photobacterium profundum (strain SS9): leuA (Q6LV24)
- Photorhabdus laumondii subsp. laumondii (strain DSM 15139 / CIP 105565 / TT01) (Photorhabdus luminescens subsp. laumondii): leuA (Q7N129)
- Picosynechococcus sp. (strain ATCC 27264 / PCC 7002 / PR-6) (Agmenellum quadruplicatum): leuA (B1XLQ9)
- Polaromonas naphthalenivorans (strain CJ2): leuA (A1VN06)
- Polaromonas sp. (strain JS666 / ATCC BAA-500): leuA (Q12B47)
- Polynucleobacter asymbioticus (strain DSM 18221 / CIP 109841 / QLW-P1DMWA-1) (Polynucleobacter necessarius subsp. asymbioticus): leuA (A4SXR0)
- Polynucleobacter necessarius subsp. necessarius (strain STIR1): leuA (B1XUJ3)
- Prochlorococcus marinus (strain AS9601): leuA (A2BRP4)
- Prochlorococcus marinus (strain MIT 9211): leuA (A9BB43)
- Prochlorococcus marinus (strain MIT 9215): leuA (A8G5D5)
- Prochlorococcus marinus (strain MIT 9301): leuA (A3PDH0)
- Prochlorococcus marinus (strain MIT 9303): leuA (A2C859)
- Prochlorococcus marinus (strain MIT 9312): leuA (Q31AF9)
- Prochlorococcus marinus (strain MIT 9313): leuA (Q7TUV5)
- Prochlorococcus marinus (strain MIT 9515): leuA (A2BX52)
- Prochlorococcus marinus (strain NATL1A): leuA (A2C3L7)
- Prochlorococcus marinus (strain NATL2A): leuA (Q46K01)
- Prochlorococcus marinus (strain SARG / CCMP1375 / SS120): leuA (Q7VBG1)
- Prochlorococcus marinus subsp. pastoris (strain CCMP1986 / NIES-2087 / MED4): leuA (Q7V121)
- Proteus mirabilis (strain HI4320): leuA (B4F194)
- Pseudarthrobacter chlorophenolicus (strain ATCC 700700 / DSM 12829 / CIP 107037 / JCM 12360 / KCTC 9906 / NCIMB 13794 / A6) (Arthrobacter chlorophenolicus): leuA (B8H8Q9)
- Pseudoalteromonas atlantica (strain T6c / ATCC BAA-1087): leuA (Q15QR4)
- Pseudomonas aeruginosa (strain ATCC 15692 / DSM 22644 / CIP 104116 / JCM 14847 / LMG 12228 / 1C / PRS 101 / PAO1): leuA (Q9HXK5)
- Pseudomonas entomophila (strain DSM 28517 / CCUG 61470 / CECT 7985 / L48): leuA (Q1I5K2)
- Pseudomonas fluorescens (strain ATCC BAA-477 / NRRL B-23932 / Pf-5): leuA (Q4K6V7)
- Pseudomonas fluorescens (strain Pf0-1): leuA (Q3K7C3)
- Pseudomonas fluorescens (strain SBW25): leuA (C3K1K7)
- Pseudomonas paraeruginosa (strain DSM 24068 / PA7) (Pseudomonas aeruginosa (strain PA7)): leuA (A6V0X2)
- Pseudomonas putida (strain ATCC 47054 / DSM 6125 / CFBP 8728 / NCIMB 11950 / KT2440): leuA (Q88P28)
- Pseudomonas putida (strain ATCC 700007 / DSM 6899 / JCM 31910 / BCRC 17059 / LMG 24140 / F1): leuA (A5VZB6)
- Pseudomonas putida (strain GB-1): leuA (B0KRD9)
- Pseudomonas putida (strain W619): leuA (B1JDI2)
- Pseudomonas savastanoi pv. phaseolicola (strain 1448A / Race 6) (Pseudomonas syringae pv. phaseolicola (strain 1448A / Race 6)): leuA (Q48LY5)
- Pseudomonas syringae pv. syringae (strain B728a): leuA (Q4ZX14)
- Pseudomonas syringae pv. tomato (strain ATCC BAA-871 / DC3000): leuA (Q886Y1)
- Psychromonas ingrahamii (strain DSM 17664 / CCUG 51855 / 37): leuA (A1SRG8)
- Pyrobaculum aerophilum (strain ATCC 51768 / DSM 7523 / JCM 9630 / CIP 104966 / NBRC 100827 / IM2): leuA (Q8ZW35)
- Pyrococcus abyssi (strain GE5 / Orsay): leuA (Q9UZ08)
- Pyrococcus furiosus (strain ATCC 43587 / DSM 3638 / JCM 8422 / Vc1): leuA (Q8U2A2)
- Ralstonia nicotianae (strain ATCC BAA-1114 / GMI1000) (Ralstonia solanacearum): leuA (Q8XSZ5), leuA (Q8XXP1)
- Ralstonia pickettii (strain 12J): leuA (B2UJY9)
- Renibacterium salmoninarum (strain ATCC 33209 / DSM 20767 / JCM 11484 / NBRC 15589 / NCIMB 2235): leuA (A9WML8)
- Rhizobium johnstonii (strain DSM 114642 / LMG 32736 / 3841) (Rhizobium leguminosarum bv. viciae): leuA (Q1MDH6)
- Rhizobium meliloti (strain 1021) (Ensifer meliloti) (Sinorhizobium meliloti): leuA (Q9X7L2)
- Rhodopirellula baltica (strain DSM 10527 / NCIMB 13988 / SH1): leuA (Q7UI51)
- Rhodopseudomonas palustris (strain ATCC BAA-98 / CGA009): leuA (Q6N858)
- Rhodopseudomonas palustris (strain BisA53): leuA (Q07PI3)
- Rhodopseudomonas palustris (strain BisB18): leuA (Q212A9)
- Rhodopseudomonas palustris (strain BisB5): leuA (Q138Z2)
- Rhodopseudomonas palustris (strain HaA2): leuA (Q2IUT4)
- Rhodopseudomonas palustris (strain TIE-1): leuA (B3QCX5)
- Rhodospirillum rubrum (strain ATCC 11170 / ATH 1.1.1 / DSM 467 / LMG 4362 / NCIMB 8255 / S1): leuA (Q2RT17)
- Rippkaea orientalis (strain PCC 8801 / RF-1) (Cyanothece sp. (strain PCC 8801)): leuA (B7JYP4)
- Ruminiclostridium cellulolyticum (strain ATCC 35319 / DSM 5812 / JCM 6584 / H10) (Clostridium cellulolyticum): leuA (B8I1T7)
- Ruthia magnifica subsp. Calyptogena magnifica: leuA (A1AWA1)
- Saccharolobus solfataricus (strain ATCC 35092 / DSM 1617 / JCM 11322 / P2) (Sulfolobus solfataricus): leuA (Q97W36)
- Saccharomyces cerevisiae (strain ATCC 204508 / S288c) (Baker's yeast): LEU4 (P06208), LEU9 (Q12166)
- Salinibacter ruber (strain M8): leuA (D5HB86)
- Salmonella agona (strain SL483): leuA (B5F7U9)
- Salmonella arizonae (strain ATCC BAA-731 / CDC346-86 / RSK2980): leuA (A9MQD8)
- Salmonella choleraesuis (strain SC-B67): leuA (Q57TE6)
- Salmonella dublin (strain CT_02021853): leuA (B5FI58)
- Salmonella enteritidis PT4 (strain P125109): leuA (B5R2K9)
- Salmonella gallinarum (strain 287/91 / NCTC 13346): leuA (B5RGE4)
- Salmonella heidelberg (strain SL476): leuA (B4TJ72)
- Salmonella newport (strain SL254): leuA (B4SU36)
- Salmonella paratyphi A (strain AKU_12601): leuA (B5BLB5)
- Salmonella paratyphi A (strain ATCC 9150 / SARB42): leuA (Q5PDG1)
- Salmonella paratyphi B (strain ATCC BAA-1250 / SPB7): leuA (A9MZK0)
- Salmonella paratyphi C (strain RKS4594): leuA (C0Q5H1)
- Salmonella schwarzengrund (strain CVM19633): leuA (B4TWW1)
- Salmonella typhi: leuA (Q8Z9I0)
- Salmonella typhimurium (strain LT2 / SGSC1412 / ATCC 700720): leuA (P15875)
- Schizosaccharomyces pombe (strain 972 / ATCC 24843) (Fission yeast): leu3 (O59736)
- Sediminispirochaeta smaragdinae (strain DSM 11293 / JCM 15392 / SEBR 4228) (Spirochaeta smaragdinae): leuA (E1R5X1)
- Serratia proteamaculans (strain 568): leuA (A8G9R1)
- Shewanella amazonensis (strain ATCC BAA-1098 / SB2B): leuA (A1S2E0)
- Shewanella baltica (strain OS155 / ATCC BAA-1091): leuA (A3CZK5)
- Shewanella baltica (strain OS185): leuA (A6WIB5)
- Shewanella baltica (strain OS195): leuA (A9KY13)
- Shewanella baltica (strain OS223): leuA (B8E4K4)
- Shewanella denitrificans (strain OS217 / ATCC BAA-1090 / DSM 15013): leuA (Q12SE7)
- Shewanella frigidimarina (strain NCIMB 400): leuA (Q07WG9)
- Shewanella halifaxensis (strain HAW-EB4): leuA (B0TQM0)
- Shewanella loihica (strain ATCC BAA-1088 / PV-4): leuA (A3QIP0)
- Shewanella oneidensis (strain ATCC 700550 / JCM 31522 / CIP 106686 / LMG 19005 / NCIMB 14063 / MR-1): leuA (Q8E9N2)
- Shewanella pealeana (strain ATCC 700345 / ANG-SQ1): leuA (A8H9A1)
- Shewanella piezotolerans (strain WP3 / JCM 13877): leuA (B8CM39)
- Shewanella putrefaciens (strain CN-32 / ATCC BAA-453): leuA (A4Y2M0)
- Shewanella sediminis (strain HAW-EB3): leuA (A8FQ83)
- Shewanella sp. (strain ANA-3): leuA (A0L1R0)
- Shewanella sp. (strain MR-4): leuA (Q0HE65)
- Shewanella sp. (strain MR-7): leuA (Q0HZT4)
- Shewanella sp. (strain W3-18-1): leuA (A1REY0)
- Shewanella woodyi (strain ATCC 51908 / MS32): leuA (B1KKZ4)
- Shigella boydii serotype 18 (strain CDC 3083-94 / BS512): leuA (B2U281)
- Shigella boydii serotype 4 (strain Sb227): leuA (Q326G1)
- Shigella dysenteriae serotype 1 (strain Sd197): leuA (Q32K20)
- Shigella flexneri: leuA (Q83SP0)
- Shigella flexneri serotype 5b (strain 8401): leuA (Q0T8C4)
- Shigella sonnei (strain Ss046): leuA (Q3Z5T6)
- Shouchella clausii (strain KSM-K16) (Alkalihalobacillus clausii): leuA (Q5WEN3)
- Sodalis glossinidius (strain morsitans): leuA (Q2NVW3)
- Solanum pennellii (Tomato) (Lycopersicon pennellii): IPMSA (O04973), IPMSB (O04974)
- Solidesulfovibrio magneticus (strain ATCC 700980 / DSM 13731 / RS-1) (Desulfovibrio magneticus): leuA (C4XPA8)
- Staphylococcus aureus (strain COL): leuA (Q5HEE4)
- Staphylococcus aureus (strain JH1): leuA (A6U3E2)
- Staphylococcus aureus (strain JH9): leuA (A5IUK3)
- Staphylococcus aureus (strain MRSA252): leuA (Q6GF16)
- Staphylococcus aureus (strain MSSA476): leuA (Q6G7Q1)
- Staphylococcus aureus (strain MW2): leuA (P58899)
- Staphylococcus aureus (strain Mu3 / ATCC 700698): leuA (A7X4N1)
- Staphylococcus aureus (strain Mu50 / ATCC 700699): leuA (P63476)
- Staphylococcus aureus (strain N315): leuA (P63477)
- Staphylococcus aureus (strain NCTC 8325 / PS 47): leuA (Q2FWK3)
- Staphylococcus aureus (strain Newman): leuA (A6QIQ3)
- Staphylococcus aureus (strain USA300 / TCH1516): leuA (A8Z4W0)
- Staphylococcus aureus (strain USA300): leuA (Q2FF67)
- Staphylococcus aureus (strain bovine RF122 / ET3-1): leuA (Q2YUF2)
- Staphylococcus carnosus (strain TM300): leuA (B9DMJ6)
- Staphylococcus epidermidis (strain ATCC 12228 / FDA PCI 1200): leuA (Q8CNL3)
- Staphylococcus epidermidis (strain ATCC 35984 / DSM 28319 / BCRC 17069 / CCUG 31568 / BM 3577 / RP62A): leuA (Q5HMF9)
- Staphylococcus haemolyticus (strain JCSC1435): leuA (Q4L7U0)
- Staphylococcus saprophyticus subsp. saprophyticus (strain ATCC 15305 / DSM 20229 / NCIMB 8711 / NCTC 7292 / S-41): leuA (Q49Z12)
- Stenotrophomonas maltophilia (strain K279a): leuA (B2FT78)
- Stenotrophomonas maltophilia (strain R551-3): leuA (B4SI67)
- Streptococcus gallolyticus (strain UCN34): leuA (D3HCJ2)
- Streptomyces avermitilis (strain ATCC 31267 / DSM 46492 / JCM 5070 / NBRC 14893 / NCIMB 12804 / NRRL 8165 / MA-4680): leuA (Q82BV3)
- Streptomyces coelicolor (strain ATCC BAA-471 / A3(2) / M145): leuA (O31046)
- Streptosporangium roseum (strain ATCC 12428 / DSM 43021 / JCM 3005 / KCTC 9067 / NCIMB 10171 / NRRL 2505 / NI 9100): leuA (D2ATJ4)
- Stutzerimonas stutzeri (strain A1501) (Pseudomonas stutzeri): leuA (A4VNV6)
- Sulfolobus acidocaldarius (strain ATCC 33909 / DSM 639 / JCM 8929 / NBRC 15157 / NCIMB 11770): Saci_0940 (Q4JA78)
- Sulfurisphaera tokodaii (strain DSM 16993 / JCM 10545 / NBRC 100140 / 7) (Sulfolobus tokodaii): leuA (Q974X3)
- Synechococcus sp. (strain CC9311): leuA (Q0IBI3)
- Synechococcus sp. (strain CC9605): leuA (Q3AIA2)
- Synechococcus sp. (strain CC9902): leuA (Q3AYY2)
- Synechococcus sp. (strain RCC307): leuA (A5GRZ0)
- Synechococcus sp. (strain WH7803): leuA (A5GM47)
- Synechocystis sp. (strain ATCC 27184 / PCC 6803 / Kazusa): leuA (P48576)
- Syntrophus aciditrophicus (strain SB): leuA (Q2LWJ3)
- Thermobifida fusca (strain YX): leuA (Q47RM9)
- Thermosynechococcus vestitus (strain NIES-2133 / IAM M-273 / BP-1): leuA (Q8DJ32)
- Thermotoga maritima (strain ATCC 43589 / DSM 3109 / JCM 10099 / NBRC 100826 / MSB8): leuA (Q9WZ23)
- Thermotoga neapolitana (strain ATCC 49049 / DSM 4359 / NBRC 107923 / NS-E): leuA (B9KB95)
- Thermotoga petrophila (strain ATCC BAA-488 / DSM 13995 / JCM 10881 / RKU-1): leuA (A5IJM2)
- Thermotoga sp. (strain RQ2): leuA (B1L8U2)
- Thermus thermophilus: leuA (Q56216)
- Thiobacillus denitrificans (strain ATCC 25259 / T1): leuA (Q3SHE7)
- Tolumonas auensis (strain DSM 9187 / NBRC 110442 / TA 4): leuA (C4LAV7)
- Trichodesmium erythraeum (strain IMS101): leuA (Q112U2)
- Trichormus variabilis (strain ATCC 29413 / PCC 7937) (Anabaena variabilis): leuA (Q3MBA3)
- Variovorax paradoxus (strain S110): leuA (C5CYP2)
- Verminephrobacter eiseniae (strain EF01-2): leuA (A1WNY5)
- Vesicomyosocius okutanii subsp. Calyptogena okutanii (strain HA): leuA (A5CWZ3)
- Vibrio atlanticus (strain LGP32) (Vibrio splendidus (strain Mel32)): leuA (B7VIF2)
- Vibrio cholerae serotype O1 (strain ATCC 39315 / El Tor Inaba N16961): leuA (Q9KP83)
- Vibrio cholerae serotype O1 (strain M66-2): leuA (C3LR32)
- Vibrio parahaemolyticus serotype O3:K6 (strain RIMD 2210633): leuA (Q87SS7)
- Vibrio vulnificus (strain CMCP6): leuA (Q8DEE1)
- Vibrio vulnificus (strain YJ016): leuA (Q7MP77)
- Wolinella succinogenes (strain ATCC 29543 / DSM 1740 / CCUG 13145 / JCM 31913 / LMG 7466 / NCTC 11488 / FDC 602W) (Vibrio succinogenes): leuA (Q7M9W4)
- Xanthomonas campestris pv. campestris (strain 8004): leuA (Q4UYG1)
- Xanthomonas campestris pv. campestris (strain ATCC 33913 / DSM 3586 / NCPPB 528 / LMG 568 / P 25): leuA (P58901)
- Xanthomonas campestris pv. campestris (strain B100): leuA (B0RP28)
- Xanthomonas citri pv. citri (strain 306): leuA (P58900)
- Xanthomonas euvesicatoria pv. vesicatoria (strain 85-10) (Xanthomonas campestris pv. vesicatoria): leuA (Q3BPJ9)
- Xanthomonas oryzae pv. oryzae (strain KACC10331 / KXO85): leuA (Q5H4C6)
- Xanthomonas oryzae pv. oryzae (strain MAFF 311018): leuA (Q2P761)
- Xanthomonas oryzae pv. oryzae (strain PXO99A): leuA (B2SNG9)
- Xylella fastidiosa (strain 9a5c): leuA (Q9PCG3)
- Xylella fastidiosa (strain M23): leuA (B2I596)
- Xylella fastidiosa (strain Temecula1 / ATCC 700964): leuA (Q87CL8)
- Yersinia enterocolitica serotype O:8 / biotype 1B (strain NCTC 13174 / 8081): leuA (A1JJH7)
- Yersinia pestis: leuA (Q8ZIG8)
- Yersinia pestis (strain Pestoides F): leuA (A4TQA2)
- Yersinia pestis bv. Antiqua (strain Angola): leuA (A9R142)
- Yersinia pestis bv. Antiqua (strain Antiqua): leuA (Q1C1Z6)
- Yersinia pestis bv. Antiqua (strain Nepal516): leuA (Q1CMP5)
- Yersinia pseudotuberculosis serotype I (strain IP32953): leuA (Q66EM1)
- Yersinia pseudotuberculosis serotype IB (strain PB1/+): leuA (B2K4C9)
- Yersinia pseudotuberculosis serotype O:1b (strain IP 31758): leuA (A7FM84)
- Yersinia pseudotuberculosis serotype O:3 (strain YPIII): leuA (B1JK98)
